Enzyme class EC 7.1.3.-: Translocases > Catalysing the translocation of hydrons > Hydron translocation linked to the hydrolysis of diphosphate

Members:

- EC 7.1.3.1: H(+)-exporting diphosphatase. diphosphate + H2O + H(+)(in) = 2 phosphate + 2 H(+)(out)
- EC 7.1.3.2: Transferred entry: 7.2.3.1 (Na(+)-exporting diphosphatase)
